MNXR202370: reaction in the MetaNetX namespace

Reaction: N-acetyl-D-muramoyl-L-alanyl-D-isoglutamine + ATP = 6-O-phospho-N-acetyl-D-muramoyl-L-alanyl-D-isoglutamine + H(+) + ADP
Mass and charge balanced.
Compounds:
- N-acetyl-D-muramoyl-L-alanyl-D-isoglutamine (MNXM1119262; chebi:155830), C19H31N4O11, charge -1, SMILES CC(=O)N[C@H]1C(O)O[C@H](CO)[C@@H](O)[C@@H]1O[C@H](C)C(=O)N[C@@H](C)C(=O)N[C@H](CCC(=O)[O-])C(N)=O
- ATP (MNXM3; chebi:30616), C10H12N5O13P3, charge -4, SMILES NC1=NC=NC2=C1N=CN2[C@@H]1O[C@H](COP(=O)([O-])OP(=O)([O-])OP(=O)([O-])[O-])[C@@H](O)[C@H]1O
- 6-O-phospho-N-acetyl-D-muramoyl-L-alanyl-D-isoglutamine (MNXM1378829; chebi:194492), C19H30N4O14P, charge -3, SMILES CC(=O)N[C@H]1C(O)O[C@H](COP(=O)([O-])[O-])[C@@H](O)[C@@H]1O[C@H](C)C(=O)N[C@@H](C)C(=O)N[C@H](CCC(=O)[O-])C(N)=O
- H(+) (MNXM1; mnx:PROTON), H, charge 1, SMILES [H+]
- ADP (MNXM40333; chebi:456216), C10H12N5O10P2, charge -3, SMILES NC1=NC=NC2=C1N=CN2[C@@H]1O[C@H](COP(=O)([O-])OP(=O)([O-])[O-])[C@@H](O)[C@H]1O

The same reaction in each source database:
- Rhea 75935: N-acetyl-D-muramoyl-L-alanyl-D-isoglutamine + ATP = 6-O-phospho-N-acetyl-D-muramoyl-L-alanyl-D-isoglutamine + ADP + H(+)
